Organism: Ralstonia nicotianae (strain ATCC BAA-1114 / GMI1000) (Ralstonia solanacearum)

Member: Glucans biosynthesis protein D 1, gene opgD1 (RSc3057), UniProt Q8XUX6
  Location: Periplasm
  Function: Probably involved in the control of the structural glucose backbone of osmoregulated periplasmic glucans (OPGs).
Member: Glucans biosynthesis protein D 2, gene opgD2 (RSp0262), UniProt Q8XT53
  Location: Periplasm
  Function: Probably involved in the control of the structural glucose backbone of osmoregulated periplasmic glucans (OPGs).
Member: Glucans biosynthesis protein G, gene opgG (RSc2908), UniProt Q8XVC3
  Location: Periplasm
  Function: Involved in the biosynthesis of osmoregulated periplasmic glucans (OPGs).
Member: Glucans biosynthesis glucosyltransferase H, gene opgH (RSc2909), UniProt Q8XVC2, EC 2.4.1.-
  Location: Cell inner membrane; Multi-pass membrane protein
  Function: Involved in the biosynthesis of osmoregulated periplasmic glucans (OPGs).
  Evidence for the pathway: by sequence model

Pathway: osmoregulated periplasmic glucan (OPG) biosynthesis (glycan metabolism) in Ralstonia nicotianae (strain ATCC BAA-1114 / GMI1000) (Ralstonia solanacearum).
